Level of organisation: Tissue
Organ: blood vessel endothelium
Component: object hemangiosarcoma (D006394), action increased
Upstream events: Increased, proliferation of mesenchymal cells

Name: Increased, hemagiosarcoma
Key event 1037, AOP-Wiki

Part of:
- PPARgamma activation leading to sarcomas in rats, mice, and hamsters (AOP 163, as key event)